CHM, choroideremia (Rab escort protein 1) (Macaca mulatta)

Lipid-related gene in the LIPID MAPS Proteome Database (LMP013919). Gene ID 694499. UniProt F7DAV9.

Map Location: chromosome:X
GO function: Rab geranylgeranyltransferase activity (IEA)
GO process: blood vessel development (IEA); protein geranylgeranylation (IEA); protein targeting to membrane (IEA)
GO component: cytosol (IEA); Rab-protein geranylgeranyltransferase complex (IEA)
Domains: GDP_dissociation_inhibitor; Rab escort (choroideraemia) protein; Rab protein geranylgeranyltransferase component A, eukaryota